costunolide
Homo sapiens, Comparative Toxicogenomics Database, MeSH C002602

Costunolide results in increased expression of protein:
- CTNNB1, TJP1 (PMID 37683593)

Costunolide results in decreased expression of protein:
- ABCB1 (PMID 37683593)

Effects on cell and tissue processes:
- [costunolide results in increased vesicle organization] which results in increased caveola, in Microvessels, Endothelial Cells (PMID 37683593)
- costunolide results in decreased cellular metabolic process, in Stomach, Cell Line, Tumor (PMID 37142148)
- costunolide results in decreased cellular metabolic process, in Stomach, Epithelial Cells, Cell Line (PMID 37142148)
- costunolide results in decreased peptidyl-tyrosine modification, in Mammary Glands, Human, Cell Line, Tumor (PMID 24028602)
- costunolide results in decreased positive regulation of cell-matrix adhesion, in Mammary Glands, Human, Cell Line, Tumor (PMID 24028602)
- costunolide results in decreased positive regulation of NF-kappaB transcription factor activity, in Mammary Glands, Human, Cell Line, Tumor (PMID 24028602)
- costunolide affects regulation of microtubule cytoskeleton organization, in Mammary Glands, Human, Cell Line, Tumor (PMID 24028602)
- costunolide affects regulation of vascular permeability, in Microvessels, Endothelial Cells (PMID 37683593)
- [costunolide affects regulation of vascular permeability] which results in decreased transepithelial transport, in Microvessels, Endothelial Cells (PMID 37683593)
- [[costunolide affects regulation of vascular permeability] which results in decreased transepithelial transport] which results in decreased transport of Sodium Fluoride, in Microvessels, Endothelial Cells (PMID 37683593)
- [costunolide affects regulation of vascular permeability] which results in decreased transport of Sodium Fluoride, in Microvessels, Endothelial Cells (PMID 37683593)
- costunolide affects transport across blood-brain barrier, in Microvessels, Endothelial Cells (PMID 37683593)
- [costunolide affects transport across blood-brain barrier] which results in decreased transport of Sodium Fluoride, in Microvessels, Endothelial Cells (PMID 37683593)
- costunolide results in increased vesicle organization, in Microvessels, Endothelial Cells (PMID 37683593)
